SPL2 (SGD:S000001178)
Organism: Saccharomyces cerevisiae S288C
Type: Gene Ontology causal activity model

Annotated activities:
- SPL2 has cyclin-dependent protein serine/threonine kinase inhibitor activity [sequence similarity: PMID 9475719]
- SPL2 acts in protein targeting to vacuole [mutant phenotype: PMID 21143198]
Other statements:
- SPL2 (located in cytoplasm) [high throughput direct assay: PMID 14562095]